Organism: Mus musculus
Source: PhosphoSitePlus regulatory sites

Modified sites with a known effect (6):
- T423 phosphorylation: LSKDLVCtPPYTPHQ | function: molecular association, regulation | process: neural plasticity; transcription, induced | protein binding: CBP (induced) | PMID 31801086
- T427 phosphorylation: LVCTPPYtPHQPGGC | function: molecular association, regulation | process: neural plasticity; transcription, induced | protein binding: CBP (induced) | PMID 31801086
- S577 phosphorylation: LYEKLPPsPSSPGNG | function: molecular association, regulation | process: neural plasticity; transcription, induced | protein binding: CBP (induced) | PMID 31801086
- S580 phosphorylation: KLPPSPSsPGNGDCT | function: molecular association, regulation | process: neural plasticity; transcription, induced | protein binding: CBP (induced) | PMID 31801086
- T611 phosphorylation: LVPEGLLtPEASPVK | function: molecular association, regulation | process: neural plasticity; transcription, induced | protein binding: CBP (induced) | PMID 31801086
- S615 phosphorylation: GLLTPEAsPVKQSFF | function: molecular association, regulation | process: neural plasticity; transcription, induced | protein binding: CBP (induced) | PMID 31801086

Protein: Npas4 (neuronal PAS domain protein 4)
Protein type: DNA-binding
UniProt: Q8BGD7
